Possible Homo sapiens genes, matched automatically to the figure's text: SLC25A15

Caption: Sources of hydrogens for the synthesis of palmitoyl-CoA from glucose and body water via fatty acyl-CoA synthase, with the butyryl acyl carrier protein (Butyryl-ACP) intermediate also shown. When glucose is metabolized via glycolysis, hydrogens 1 and 6 (shown in blue) are transferred to pyruvate and then to acetyl-CoA and malonyl-CoA (represented by blue italic). During the first cycle of fatty acid synthesis, acetyl-CoA and malonyl-CoA hydrogens are incorporated into the terminal methyl group and one of the position 2 hydrogens of butyryl-ACP, respectively. In the palmitoyl-CoA product, this corresponds to the terminal methyl hydrogens and one of the methylene hydrogens attached to each even-numbered carbon. When glucose is metabolized via the pentose phosphate pathway (PPP), hydrogens 1 and 3 (shown in red) are transferred to NADPH. During the first cycle of fatty acid synthesis, these are incorporated into both position 3 hydrogens of butyryl-ACP and subsequently into both methylene hydrogens attached to each odd-numbered carbon of palmitoyl-CoA. The remaining hydrogen in position 2 of butyryl-ACP is derived from body water (shown in gray) and is incorporated into one of the methylene hydrogens attached to each even-numbered carbon of palmitoyl-CoA. The color scheme indicates possible labeling sites only and is not meant to represent the stoichiometry of hydrogen transfer.
Paper: Transfer of glucose hydrogens via acetyl-CoA, malonyl-CoA, and NADPH to fatty acids during de novo lipogenesis. Getachew Debas Belew, et al. J Lipid Res. 2019 Dec;60(12):2050-2056. PMC6889712, F1
Pathway figure: Sources of hydrogens for the synthesis of palmitoyl-CoA from glucose and body water via fatty acyl-CoA synthase, with the butyryl acyl carrier protein (Butyryl-ACP) intermediate also shown
